# Dutasteride (JAN/USP/INN)
KEGG drug D03820
Also called: Avodart (TN)

Properties:
* Formula: C27H30F6N2O2
* Exact mass: 528.2211
* Mol weight: 528.53

Efficacy:
* Prostatic hyperplasia treatment, Antiandrogen, 5alpha-Reductase inhibitor

Targets:
* SRD5A1
* SRD5A2

Pathways of the targets:
* Steroid hormone biosynthesis (hsa00140)

Metabolism:
* Enzyme: CYP3A4, CYP3A5

Class:
* Metabolizing enzyme substrate
* DG01633  CYP3A/CYP3A4 substrate
* DG02913  CYP3A4 substrate
* DG02925  CYP3A5 substrate

Classification:
* Anatomical Therapeutic Chemical (ATC) classification > G GENITO URINARY SYSTEM AND SEX HORMONES > G04 UROLOGICALS > G04C DRUGS USED IN BENIGN PROSTATIC HYPERTROPHY > G04CB Testosterone-5-alpha reductase inhibitors > G04CB02 Dutasteride
* USP drug classification > Genitourinary Agents > Benign Prostatic Hypertrophy Agents > Dutasteride
* Therapeutic category of drugs in Japan > 2  Agents affecting individual organs > 24  Hormones > 249  Miscellaneous > 2499  Others
* Drug groups > Metabolizing enzyme substrate > DG01633  CYP3A/CYP3A4 substrate > DG02913  CYP3A4 substrate
* Drug groups > Metabolizing enzyme substrate > DG02925  CYP3A5 substrate
* Target-based classification of drugs > Enzymes > Oxidoreductases (EC1) > Dehydrogenases > SRD5A1
* Target-based classification of drugs > Enzymes > Oxidoreductases (EC1) > Dehydrogenases > SRD5A2
* New drug approvals in the USA [br08319.html] > New molecular entities and new therapeutic biological products
* New drug approvals in Japan [br08318.html] > Drugs with new active ingredients
* New drug approvals in the USA, Europe and Japan [br08328.html] > Approval dates by FDA, EMA and PMDA
* Drug metabolizing enzymes and transporters [br08309.html] > Drug metabolizing enzymes

Comment:
* Treatment of benign prostatic hyperplasia
* Therapeutic category: 2499
* ATC code: G04CB02
* Product: D03820<JP/US>
* Product (mixture): D11389<US>

Cross-references:
* CAS: 164656-23-9
* PubChem: 17397907
* ChEBI: 521033
* LigandBox: D03820
